Mebhydrolin H1-Antihistamine Action
Source: PathBank, through Pathway Commons. Organism: Homo sapiens.
Genes (8): GNAQ, GNB1, GNG2, HRH1, ITPR1, NFKB1, PLCB1, PRKCB
Small molecules (5): 1,2-diacyl-sn-glycerol; 1-phosphatidyl-1D-myo-inositol 4,5-bisphosphate; 1D-myo-inositol 1,4,5-trisphosphate; calcium(2+); histamine
The pairs below are inferred automatically from reactions and complexes. Any citations are for those, not for the pair itself.

Network:
histamine affects HRH1 [PMID 2419744, 11238657, 12147327, 16354729, 18360087, 23333628].
1-phosphatidyl-1D-myo-inositol 4,5-bisphosphate is consumed under control of PLCB1 [PMID 11672421, 11752597, 15219998, 15343367, 17376402].
1-phosphatidyl-1D-myo-inositol 4,5-bisphosphate is used to produce 1D-myo-inositol 1,4,5-trisphosphate [PMID 7486687, 10579907, 11399424, 11672421, 11752597, 13678960 and 5 more]; 1,2-diacyl-sn-glycerol.
PLCB1 controls production of 1D-myo-inositol 1,4,5-trisphosphate [PMID 1319997, 1328213, 1708307, 2558572, 3144974, 7683662 and 35 more]; 1,2-diacyl-sn-glycerol [PMID 1333955, 1374290, 1376928, 1599430, 1644792, 1705565 and 20 more].
ITPR1 controls transport of the chemical calcium(2+) [PMID 1693919, 11413485, 12471263, 15545263, 16920709, 17429043 and 5 more].
Found in complexes with one another: GNAQ, GNB1, GNG2, HRH1 [PMID 7972043, 9238069, 10518015, 15004227, 15782186, 16099817 and 3 more].
GNAQ interacts with PLCB1 [PMID 11753430, 12193606, 16754659].
NFKB1 interacts with PRKCB.